MNXR163603: 1H-pyrrole-2-carbonyl-[peptidyl-carrier protein]:FADH2 oxidoreductase (chlorinating)

Reaction: 2 FADH2 (MNXM1105762) + 2 O2 (MNXM735438) + 2 chloride (MNXM735978) + Pyrrole-2-carbonyl-[pcp] (MNXM7724) = 2 FAD (MNXM1364149) + 4,5-Dichloro-1H-pyrrole-2-carbonyl-[peptidyl-carrier protein] (MNXM743695) + 4 H2O (WATER)
Not balanced or not checked.
Compounds:
- FADH2 (MNXM1105762; chebi:58307), C27H33N9O15P2, charge -2, SMILES CC1=CC2=C(C=C1C)N(C[C@H](O)[C@H](O)[C@H](O)COP(=O)([O-])OP(=O)([O-])OC[C@H]1O[C@@H](N3C=NC4=C3N=CN=C4N)[C@H](O)[C@@H]1O)C1=C(N2)C(=O)NC(=O)N1
- O2 (MNXM735438; chebi:15379), O2, charge 0, SMILES O=O
- chloride (MNXM735978; chebi:17996), Cl, charge -1, SMILES [Cl-]
- Pyrrole-2-carbonyl-[pcp] (MNXM7724; keggC:C12483), C5H4NOS*, charge 0, SMILES [*]SC(=O)C1=CC=CN1
- FAD (MNXM1364149; chebi:57692), C27H33N9O15P2, charge 0, SMILES CC1=CC2=C(C=C1C)N(C[C@H](O)[C@H](O)[C@H](O)COP(=O)(O)OP(=O)(O)OC[C@H]1O[C@@H](N3C=NC4=C3N=CN=C4N)[C@H](O)[C@@H]1O)C1=NC(=O)NC(=O)C1=N2
- 4,5-Dichloro-1H-pyrrole-2-carbonyl-[peptidyl-carrier protein] (MNXM743695; keggC:C21856), C5H2Cl2NOS*, charge 0, SMILES [*]SC(=O)C1=CC(Cl)=C(Cl)N1
- H2O (WATER; mnx:WATER), H2O, charge 0, SMILES [H]O[H]
EC numbers: 1.14.19.56 (1H-pyrrole-2-carbonyl-[peptidyl-carrier protein] chlorinase)

The same reaction in each source database:
- KEGG R12023 (1H-pyrrole-2-carbonyl-[peptidyl-carrier protein]:FADH2 oxidoreductase (chlorinating)): Pyrrole-2-carbonyl-[pcp] + 2 FADH2 + 2 Cl- + 2 Oxygen <=> 4,5-Dichloro-1H-pyrrole-2-carbonyl-[peptidyl-carrier protein] + 2 FAD + 4 H2O
